MNXR107237: trithionate thiosulfohydrolase

Reaction: thiosulfate (MNXM1094289) + H(+) (MNXM1) + sulfate (MNXM58) = trithionate (MNXM1871) + H2O (WATER)
Mass and charge balanced.
Compounds:
- thiosulfate (MNXM1094289; chebi:33542), HO3S2, charge -1, SMILES [H]SS(=O)(=O)[O-]
- H(+) (MNXM1; mnx:PROTON), H, charge 1, SMILES [H+]
- sulfate (MNXM58; chebi:16189), O4S, charge -2, SMILES O=S(=O)([O-])[O-]
- trithionate (MNXM1871; chebi:15987), O6S3, charge -2, SMILES O=S(=O)([O-])SS(=O)(=O)[O-]
- H2O (WATER; mnx:WATER), H2O, charge 0, SMILES [H]O[H]
EC numbers: 3.12.1.1 (trithionate hydrolase)

The same reaction in each source database:
- KEGG R01930 (trithionate thiosulfohydrolase): Trithionate + H2O <=> Thiosulfate + Sulfate
- MetaCyc 3.12.1.1-RXN: H2O + trithionate <=> H+ + sulfate + thiosulfate
- Rhea 21884: trithionate + H2O = thiosulfate + sulfate + H(+)
- ModelSEED rxn01415 (Trithionate thiosulfohydrolase; R01930; trithionate hydrolase; trithionate thiosulfohydrolase): H2O + Trithionate = Sulfate + H+ + H2S2O3
